OXR1 (Homo sapiens): relations recorded in Comparative Toxicogenomics Database
Gene-to-gene relations here were derived automatically, often by joining two papers through a shared chemical. They need not mean that one gene acts on the other.

OXR1 has its state changed by ABCB1 [PMID 25728017, 28903495]; ALAD [PMID 16341691, 19515364, 20510440, 28903495, 30025905, 30081045]; ALDH2 [PMID 28212632, 28903495]; BACH1 [PMID 28903495, 36096218]; GCLM [PMID 25728017, 28903495]; GSTT1 [PMID 25728017, 28903495]; HECTD4 [PMID 28212632, 28903495]; MT2A [PMID 22005883, 28903495]; MYL2 [PMID 28212632, 28903495]; SLC11A2 [PMID 25483413, 28903495]; SLC4A7 [PMID 17687451, 28903495]; STIM1 [PMID 24953315, 28903495]; TRPC1 [PMID 24953315, 28903495]; VDR [PMID 19515364, 20692022, 23433214, 28903495].
OXR1 is affected by (+)-catechin [PMID 24763279]; 1-nitropyrene [PMID 19041380]; 4,4'-sulfonyldiphenol [PMID 31601247]; 5-azacytidine [PMID 20823114]; Arsenic [PMID 33736254]; CGP 52608 [PMID 28238834]; FR900359 [PMID 37730182]; Resveratrol [PMID 23557933]; aflatoxin B1 [PMID 27153756, 30157460]; all-trans-retinoic acid [PMID 21934132]; aristolochic acid A [PMID 33212167]; atrazine [PMID 22378314]; benzo[a]pyrene [PMID 27901495, 30157460]; benzo[a]pyrene diol epoxide I [PMID 20018196]; benzo[e]pyrene [PMID 30157460]; cadmium sulfide [PMID 27866839]; caffeine [PMID 35688186]; cisplatin [PMID 27392435]; cobalt dichloride [PMID 19376846]; copper(II) sulfate [PMID 19549813]; cylindrospermopsin [PMID 24921660]; dicrotophos [PMID 28302478]; divanadium pentaoxide [PMID 17459161]; doxorubicin [PMID 28940058]; hexadecanoic acid [PMID 28073184, 33736254].
OXR1 is affected by ivermectin [PMID 32959892]; lead(0) [PMID 28903495]; methapyrilene [PMID 30157460]; methyl methanesulfonate [PMID 23649840]; methylmercury chloride [PMID 28001369]; nickel atom [PMID 25583101]; paracetamol [PMID 22230336, 25704631]; perfluorooctane-1-sulfonic acid [PMID 27153767]; quercetin [PMID 21632981]; silicon dioxide [PMID 25895662]; testosterone [PMID 33359661]; valproic acid [PMID 23179753, 28001369, 29154799].
OXR1 is in a complex with RORA.